Causal activity model. Organism: Saccharomyces cerevisiae S288C.

1. phosphoglycerate dehydrogenase activity, enabled by SER3 [automatically integrated combinatorial: GO_REF:0000123]
   NAD(1-) + 3-phosphonato-D-glycerate(3-) => hydron + 3-phosphonatooxypyruvate(3-) + NADH(2-) [GO_REF:0000123]
   occurs in: cytosol [GO_REF:0000123]
   part of: L-serine biosynthetic process [GO_REF:0000123]
   provides input for step 3 (SER1 O-phospho-L-serine:2-oxoglutarate transaminase activity) [automatically integrated combinatorial: GO_REF:0000123]
2. phosphoglycerate dehydrogenase activity, enabled by SER33 [automatically integrated combinatorial: GO_REF:0000123]
   3-phosphonato-D-glycerate(3-) + NAD(1-) => 3-phosphonatooxypyruvate(3-) + NADH(2-) + hydron [GO_REF:0000123]
   occurs in: cytosol [GO_REF:0000123]
   part of: L-serine biosynthetic process [GO_REF:0000123]
   provides input for step 3 (SER1 O-phospho-L-serine:2-oxoglutarate transaminase activity) [automatically integrated combinatorial: GO_REF:0000123]
3. O-phospho-L-serine:2-oxoglutarate transaminase activity, enabled by SER1 [automatically integrated combinatorial: GO_REF:0000123]
   3-phosphonatooxypyruvate(3-) + L-glutamate(1-) => 2-oxoglutarate(2-) + O-phosphonato-L-serine(2-) [GO_REF:0000123]
   occurs in: cytosol [GO_REF:0000123]
   part of: L-serine biosynthetic process [GO_REF:0000123]
   provides input for step 4 (SER2 L-phosphoserine phosphatase activity) [automatically integrated combinatorial: GO_REF:0000123]
4. L-phosphoserine phosphatase activity, enabled by SER2 [automatically integrated combinatorial: GO_REF:0000123]
   water + O-phosphonato-L-serine(2-) => L-serine zwitterion + hydrogenphosphate [GO_REF:0000123]
   occurs in: cytosol [GO_REF:0000123]
   part of: L-serine biosynthetic process [GO_REF:0000123]

Gene products: SER1, SER2, SER3, SER33

Model: L-serine biosynthesis I